Pathway: L-lysine degradation via saccharopine pathway
Organism: Takifugu rubripes (Japanese pufferfish) (Fugu rubripes)

Class: Amino-acid degradation

Sub-pathway: glutaryl-CoA from L-lysine
Step 6 of 6: Dihydrolipoyllysine-residue succinyltransferase component of 2-oxoglutarate dehydrogenase complex, mitochondrial, gene dlst, UniProt Q90512, EC 2.3.1.61
  N(6)-[(R)-dihydrolipoyl]-L-lysyl-[protein] + succinyl-CoA = N(6)-[(R)-S(8)-succinyldihydrolipoyl]-L-lysyl-[protein] + CoA [RHEA:15213]
  Cofactors: (R)-lipoate
  Location: Mitochondrion matrix. Nucleus
